Text mining of the figure suggests these Homo sapiens genes: CDKN2A, EGFR, PDGFRA, CDKN2B, CDKN2C, NF1, PTEN, MDM4, MDM2, CDK6, CCND2, CDK4

Caption: Three core signaling pathways altered in malignant gliomas. DNA alterations and copy number changes in the RTK/RAS/PI3K, RB, and p53 are shown. Moreover, activating genetic alterations are indicated in red, and inactivating genetic alterations are indicated in purple. In each pathway, the altered components and the type of alteration are indicated. The types of alteration are represented by different patterns as follows: represents mutation, represents amplification and represents homozygous deletion, while represents gene with normal copy number. MG indicates malignant glioma; HER, human epithelial receptor; MET, mesenchymal epithelial transition factor.
Paper: The Challenges and the Promise of Molecular Targeted Therapy in Malignant Gliomas. Hongxiang Wang, et al. Neoplasia. 2015 Mar;17(3):239-255. PMC4372648, Figure 1
Pathway figure: Three core signaling pathways altered in malignant gliomas
